3-dehydroquinate synthase (gene AROB, UniProt A1AGR6, HMDBP12977); also called DHQS

Organism: Escherichia coli APEC O1
EC: 4.2.3.4
Specific function: Catalyzes the conversion of 3-deoxy-D-arabino-heptulosonate 7-phosphate (DAHP) to dehydroquinate (DHQ).
Domains: DHQ_synthase (PF01761)

Pathways
Biosynthesis of amino acids (map01230); Biosynthesis of secondary metabolites (map01110); chorismate biosynthesis; Phenylalanine, tyrosine and tryptophan biosynthesis (map00400)

Associated metabolites
D-Erythrose

Gene Ontology
Biological process: cellular amino acid biosynthetic process; aromatic amino acid family biosynthetic process; chorismate biosynthetic process
Cellular component: cytoplasm
Molecular function: nucleotide binding; metal ion binding; 3-dehydroquinate synthase activity

References
PMID 17293413